Lung epithelial cells
Organism: Homo sapiens
Source: UniProt tissue, tissue

Members (8):
DAB2, DEFB4A, ECT2, HIF3A, NLRP3, PYCARD, TLR5, TMEM106B